Complex: RAD51-DMC1 complex
Organism: Mus musculus
Source: CORUM 5.0

Subunits:
1. Dmc1
2. Rad51